Glycolysis in Methanococcus maripaludis (strain C7 / ATCC BAA-1331)

Class: Carbohydrate degradation

Sub-pathway: pyruvate from D-glyceraldehyde 3-phosphate
Step 1 of 5: Glyceraldehyde-3-phosphate dehydrogenase, gene gap (MmarC7_1327), UniProt A6VIW4, EC 1.2.1.59
  D-glyceraldehyde 3-phosphate + phosphate + NADP(+) = (2R)-3-phospho-glyceroyl phosphate + NADPH + H(+) [RHEA:10296]
  D-glyceraldehyde 3-phosphate + phosphate + NAD(+) = (2R)-3-phospho-glyceroyl phosphate + NADH + H(+) [RHEA:10300]
  Location: Cytoplasm
  Evidence for the pathway: by sequence model
Step 3 of 5: 2,3-bisphosphoglycerate-independent phosphoglycerate mutase, gene apgM (MmarC7_0684), UniProt A6VH25, EC 5.4.2.12
  (2R)-2-phosphoglycerate = (2R)-3-phosphoglycerate [RHEA:15901]
  Function: Catalyzes the interconversion of 2-phosphoglycerate and 3-phosphoglycerate.
  Evidence for the pathway: by sequence model
Step 4 of 5: Enolase, gene eno (MmarC7_1394), UniProt A6VJ31, EC 4.2.1.11
  (2R)-2-phosphoglycerate = phosphoenolpyruvate + H2O [RHEA:10164]
  Cofactors: Mg(2+)
  Location: Cytoplasm. Secreted. Cell surface
  Function: Catalyzes the reversible conversion of 2-phosphoglycerate (2-PG) into phosphoenolpyruvate (PEP). It is essential for the degradation of carbohydrates via glycolysis.
  Evidence for the pathway: by sequence model
